Organism: Prochlorococcus marinus (strain AS9601)

Member: Acyl carrier protein, gene acpP (A9601_18181), UniProt A2BTJ0
  Location: Cytoplasm
  Function: Carrier of the growing fatty acid chain in fatty acid biosynthesis.
  Evidence for the pathway: by sequence model

Pathway: fatty acid biosynthesis (lipid metabolism) in Prochlorococcus marinus (strain AS9601).
